N(7)-methylguanine-tRNA biosynthesis in Desulfitobacterium hafniense (strain DSM 10664 / DCB-2)

Class: tRNA modification

Member: tRNA (guanine-N(7)-)-methyltransferase, gene trmB (Dhaf_3167), UniProt B8G1D7, EC 2.1.1.33
  guanosine(46) in tRNA + S-adenosyl-L-methionine = N(7)-methylguanosine(46) in tRNA + S-adenosyl-L-homocysteine [RHEA:42708]
  Evidence for the pathway: by sequence model
